Mechanistic view of roles of different K+-channels in the diagnosis and treatment of the PD pathogenesis
Altered neural cell junctions and ion-channels leading to disrupted neuron communication in Parkinson’s disease. Saptamita Paul Choudhury, et al. NPJ Parkinsons Dis. 2022;8:66. PMC9160246, F9

Cellular and animal models of Parkinsonism showed that SK channels, Type-A K+ channels, and Kv-7/ KCNQ channels possess a potential for PD diagnosis. Activators and blockers of these three potassium channels protect the dopaminergic nerve cells in SNc, modulate excitation of nerve cells, influence the release of DA, and attenuate motor symptoms. NMDA N-methyl-D-aspartate receptor, NADPH Nicotinamide adenine dinucleotide phosphate oxidase, MAPK Mitogen-Activated Protein Kinase pathway, GDNF Glial-cell derived neurotrophic factor.

Text mining of the figure suggests these Homo sapiens genes: GDNF, POR, JUN
Text mining of the figure suggests these Mus musculus genes: Gdnf, Por, Jun, da
